Organism: Arabidopsis thaliana
Source: PlantGSEA

Genes (27):
- AT3G08030 (DNA-directed RNA polymerase subunit beta (Protein of unknown function, DUF642))
- GRP7 (cold, circadian rhythm, and rna binding 2)
- AT1G13380 (sodium/hydrogen exchanger (DUF1218))
- PYL4 (PYR1-like 4)
- AT3G01345 (uncharacterized protein)
- AT5G10120 (Ethylene insensitive 3 family protein)
- AT3G14220 (GDSL-like Lipase/Acylhydrolase superfamily protein)
- AT4G01610 (Cysteine proteinases superfamily protein)
- AT1G29980 (choice-of-anchor C domain protein, putative (Protein of unknown function, DUF642))
- MSL9 (mechanosensitive channel of small conductance-like 9)
- ADK1 (dual specificity kinase 1)
- TRM28 (histone-lysine N-methyltransferase SETD1B-like protein)
- CYP707A2 (cytochrome P450, family 707, subfamily A, polypeptide 2)
- FIB2 (fibrillarin 2)
- AT5G07090 (Ribosomal protein S4 (RPS4A) family protein)
- CML43 (calmodulin like 43)
- AT4G17390 (Ribosomal protein L23/L15e family protein)
- HB33 (homeobox protein 33)
- AT5G14450 (GDSL-like Lipase/Acylhydrolase superfamily protein)
- AT3G19800 (E3 ubiquitin-protein ligase, putative (DUF177))
- GA20OX3 (gibberellin 20-oxidase 3)
- AT2G19740 (Ribosomal protein L31e family protein)
- AT5G01210 (HXXXD-type acyl-transferase family protein)
- PUB19 (ARM repeat superfamily protein)
- AT4G09420 (Disease resistance protein (TIR-NBS class))
- RAS1 (RESPONSE TO ABA AND SALT 1)
- MRD1 (mto 1 responding down 1)

Downregulated genes in only cyp707a1a2a3 triple mutant dry seeds (Table S3 PubmedID:20088898)

Gene set: OKAMOTO_ONLY-CYP707A1A2A3-TRIPLE-MUTANT_DRY-SEED_DN
The phytohormone abscisic acid (ABA) plays important roles in the induction and maintenance of seed dormancy. Although application of exogenous ABA inhibits germination, the effects of exogenous ABA on ABA-mediated gene transcription differ from those of endogenous ABA. To understand how endogenous ABA regulates the transcriptomes in seeds, we performed comprehensive expression analyses using whole-genome Affymetrix tiling arrays in two ABA metabolism mutants ¨C an ABA-deficient mutant (aba2) and an ABA over-accumulation mutant (cyp707a1a2a3?triple mutant). Hierarchical clustering and principal components analyses showed that differences in endogenous ABA levels do not influence global expression of stored mRNA in dry seeds. However, the transcriptome after seed imbibition was related to endogenous ABA levels in both types of mutant. Endogenous ABA-regulated genes expressed in imbibed seeds included those encoding key ABA signaling factors and gibberellin-related components. In addition, cohorts of ABA-upregulated genes partially resembled those of dormant genes, whereas ABA-downregulated genes were partially overlapped with after-ripening-regulated genes. Bioinformatic analyses revealed that 6105 novel genes [non-Aradopsis Genome Initiative (AGI) transcriptional units (TUs)] were expressed from unannotated regions. Interestingly, approximately 97% of non-AGI TUs possibly encoded hypothetical non-protein-coding RNAs, including a large number of antisense RNAs. In dry and imbibed seeds, global expression profiles of non-AGI TUs were similar to those of AGI genes. For both non-AGI TUs and AGI code genes, we identified those that were regulated differently in embryo and endosperm tissues. Our results suggest that transcription in Arabidopsis seeds is more complex and dynamic than previously thought.
Authors: Liming Lai and Xijin Ge
Collection: Literature
